L-Val-L-Arg-APPA (cpd32414) in ModelSEED biochemistry

formula C16H31N6O7P, charge 0, mass 450.431; SMILES CC(C)[C@H]([NH3+])C(=O)N[C@@H](CCC[NH+]=C(N)N)C(=O)N[C@@H](/C=C\CP(=O)([O-])O)C(=O)[O-]; InChIKey NPKRTHUUAUNSDZ-JKRRRGHXSA-N

Synonyms: L-valyl-L-arginyl-2-amino-5-phosphono-3-cis-pentenoate; L-valyl-L-arginyl-2-amino-5-phosphono-3-cis-pentenoic acid; rhizocticin B

MetaCyc CPD-16792

Formed in:
- L-valyl-L-arginyl-4-hydroxy-5-phosphonopentanoate <=> H2O + L-Val-L-Arg-APPA (rxn45799)
- ATP + L-Valine + Rhizocticin A <=> ADP + Phosphate + H+ + L-Val-L-Arg-APPA (rxn47505)